Reaction: H+ + NADPH + 2alpha-Methyl-19-hydroxyandrost-4-ene-3,17-dione <-> NADP+ + 2alpha-Methyl-19-oxoandrost-4-ene-3,17-dione (SABIO-RK)
MetaNetX Reaction: MNXR129608

Homo sapiens: aromatase (EC 1.14.14.14), CYP19A1 (P11511). Source: Probing the active site of aromatase with 2-methyl-substituted androstenedione analogs (PMID 12906935).
  H+ + 2alpha-Methyl-19-hydroxyandrost-4-ene-3,17-dione + NADPH => 2alpha-Methyl-19-oxoandrost-4-ene-3,17-dione + NADP+; tissue placenta; rate law Michaelis-Menten; pH 7.5, 37 °C; Km(2alpha-Methyl-19-hydroxyandrost-4-ene-3,17-dione) 2.86e-07 ± 1.1e-08 M, concentration(2alpha-Methyl-19-hydroxyandrost-4-ene-3,17-dione) 0 to 2e-06 M, Vmax 2.383e-09 ± 1.5e-11 mol s^-1 g^-1, concentration(NADPH) 0.0002 M